MT-RNR2 (Homo sapiens): relations recorded in Comparative Toxicogenomics Database
Gene-to-gene relations here were derived automatically, often by joining two papers through a shared chemical. They need not mean that one gene acts on the other.

MT-RNR2 has its expression controlled by NAT10 [PMID 35877022].